An enzyme class
Reactions measured:
- H2O + 4-Nitrophenyl phosphate <-> Phosphate + p-Nitrophenol
- H2O + 4-Methylumbelliferyl phosphate <-> Phosphate + 4-Methylumbelliferone
- H2O + threo-10-Phosphonooxy-9-hydroxy-octadecanoic acid <-> Phosphate + threo-9,10-Dihydroxyoctadecanoate
- H2O + 1-Palmitoylglycerol 3-phosphate <-> Phosphate + 1-Hexadecanoyl-sn-glycerol
- H2O + 1-Stearoylglycerol 3-phosphate <-> Phosphate + 1-Stearoyl-sn-glycerol
- H2O + 1-Oleoyl-lysophosphatidate <-> Phosphate + sn-1-Monooleoylglycerol
- H2O + 1-Arachidonoyl-sn-glycerol 3-phosphate <-> Phosphate + 1-Arachidonoylglycerol
- H2O + 1-Octadecyllysophosphatidic cid <-> Phosphate + 1-O-Octadecyl-sn-glycerol
- H2O + 1-Arachidoylglycerol 3-phosphate <-> Phosphate + 1-Arachidoyl-sn-glycerol
- H2O + Sphingosine 1-phosphate <-> Phosphate + Sphingosine
- H2O + Geranylgeranyl diphosphate <-> Phosphate + Geranylgeranyl phosphate
- H2O + 1-Myristoylglycerol 3-phosphate <-> Phosphate + 1-Myristoyl-sn-glycerol
- H2O + N-Acetylsphingosine 1-phosphate <-> Phosphate + N-Acetylsphingosine
- H2O + Attophos <-> Phosphate + 2,2'-Bi[benzothiazole]-6-ol

EC 3.1.3.76, lipid-phosphate phosphatase (SABIO-RK enzyme)
Other names: (9S,10S)-10-hydroxy-9-(phosphonooxy)octadecanoate phosphohydrolase; hydroxy fatty acid phosphatase; dihydroxy fatty acid phosphatase; hydroxy lipid phosphatase; sEH (ambiguous); soluble epoxide hydrolase (ambiguous)
Class: Hydrolases > Acting on ester bonds > Phosphoric monoester hydrolases